EC 2.1.1.341: vanillate/3-O-methylgallate O-demethylase (BRENDA)
Synonyms: DesA, LigM, Mtv, syringate O-demethylase, tetrahydrofolate-dependent O-demethylase, vanillate/3-O-methylgallate O-demethylase, vanillate/3MGA O-demethylase
MetaCyc pathways: syringate degradation; vanillin and vanillate degradation I
KEGG pathways: Aminobenzoate degradation; Microbial metabolism in diverse environments

Naidu, D.; Ragsdale, S.W. Characterization of a three-component vanillate O-demethylase from Moorella thermoacetica (2001), J. Bacteriol., 183, 3276-3281.
Organisms: Moorella thermoacetica
Natural substrates and products: vanillate + tetrahydrofolate -> 3,4-dihydroxybenzoate + 5-methyltetrahydrofolate
Substrates and products: dicamba + O2 + electron donor + tetrahydrofolate -> ? + oxidized electron donor + H2O + methyltetrahydrofolate (titanium III citrate can act as electron donor, inducible three-component system consisting of MtvA, MtvB and MtvC, that catalyzes methyl transfer from vanillate to tetrahydrofolate); vanillate + tetrahydrofolate -> 3,4-dihydroxybenzoate + 5-methyltetrahydrofolate (titanium III citrate can act as electron donor, inducible three-component system consisting of MtvA, MtvB and MtvC, that catalyzes methyl transfer from vanillate to tetrahydrofolate)
KM: 0.085 mM for vanillate (55°C, pH 6.6); 9 mM for dicamba (55°C, pH 6.6)
pH optimum: 6.6
Temperature optimum: 55 °C
Names used: Mtv

Abe, T.; Masai, E.; Miyauchi, K.; Katayama, Y.; Fukuda, M. A tetrahydrofolate-dependent O-demethylase, LigM, is crucial for catabolism of vanillate and syringate in Sphingomonas paucimobilis SYK-6 (2005), J. Bacteriol., 187, 2030-2037.
Organisms: Sphingomonas paucimobilis, Sphingomonas paucimobilis SYK-6
Protein: ligM (Q60FX1) (ligM (Q60FX1): gene ligM) [Sphingomonas paucimobilis, Sphingomonas paucimobilis SYK-6]
Natural substrates and products: vanillate + tetrahydrofolate -> protocatechuate + 5-methyltetrahydrofolate [Sphingomonas paucimobilis, Sphingomonas paucimobilis SYK-6]; vanillate + tetrahydrofolate -> protocatechuate + 5-methyltetrahydrofolate (product: procatechuic acid is 3,4-dihydroxybenzoate, which is further degraded via the procatechiuc acid 4,5-cleavage pathway) [Sphingomonas paucimobilis, Sphingomonas paucimobilis SYK-6]
Substrates and products: 3-O-methylgallate + tetrahydrofolate -> gallate + 5-methyltetrahydrofolate [Sphingomonas paucimobilis]; syringate is no substrate [Sphingomonas paucimobilis, Sphingomonas paucimobilis SYK-6]; no substrate: syringate [Sphingomonas paucimobilis, Sphingomonas paucimobilis SYK-6]; vanillate + tetrahydrofolate -> protocatechuate + 5-methyltetrahydrofolate (product: procatechuic acid is 3,4-dihydroxybenzoate) [Sphingomonas paucimobilis, Sphingomonas paucimobilis SYK-6]
Cofactors: NADH [Sphingomonas paucimobilis]
Activators (+): tetrahydrofolate (dependent on) [Sphingomonas paucimobilis]
Function: physiological function (disruption of LigM leads to significant growth retardation on both vanillate and syringate. The ability of the mutant to transform vanillate is markedly decreased, and it completely lost the 3-O-methylgallate O-demethylase activity. A LigM syringate demethylase DesA double mutant completely lost the ability to transform vanillate) [Sphingomonas paucimobilis]
Variants: disruption of ligM leads to significant growth retardation on both vanillate and syringate, a ligM desA double mutant completely looses the ability to transform vanillate, phenotypes, overview [Sphingomonas paucimobilis]
pH optimum: 8 (assay at) [Sphingomonas paucimobilis]
Temperature optimum: 30 °C (assay at) [Sphingomonas paucimobilis]
Cloning: expression in Escherichia coli [Sphingomonas paucimobilis]; gene ligM, DNA and amino acid sequence determination and analysis, functional expression in Escherichia coli strains JM109 and BL21(DE3) [Sphingomonas paucimobilis]
Names used: LigM [Sphingomonas paucimobilis]; tetrahydrofolate-dependent O-demethylase [Sphingomonas paucimobilis]; vanillate/3-O-methylgallate O-demethylase [Sphingomonas paucimobilis]; vanillate/3MGA O-demethylase [Sphingomonas paucimobilis]

Nishikawa, S.; Sonoki, T.; Kasahara, T.; Obi, T.; Kubota, S.; Kawai, S.; Morohoshi, N.; Katayama, Y. Cloning and sequencing of the Sphingomonas (Pseudomonas) paucimobilis gene essential for the O demethylation of vanillate and syringate (1998), Appl. Environ. Microbiol., 64, 836-842.
Organisms: Sphingomonas paucimobilis, Sphingomonas paucimobilis SYK-6
Protein: ligM (Q60FX1) [Sphingomonas paucimobilis, Sphingomonas paucimobilis SYK-6]
Substrates and products: no requirement for ATP [Sphingomonas paucimobilis, Sphingomonas paucimobilis SYK-6]; syringate + 2 tetrahydrofolate -> protocatechuate + 2 5-methyltetrahydrofolate [Sphingomonas paucimobilis, Sphingomonas paucimobilis SYK-6]; vanillate + tetrahydrofolate -> protocatechuate + 5-methyltetrahydrofolate [Sphingomonas paucimobilis, Sphingomonas paucimobilis SYK-6]
Cofactors: tetrahydrofolate [Sphingomonas paucimobilis]
Function: physiological function (overview on the degradation pathway of various lignin-related compounds) [Sphingomonas paucimobilis]
Subunits: x * 60000, SDS-PAGE [Sphingomonas paucimobilis]
Molecular weight: 60000 Da (x * 60000, SDS-PAGE) [Sphingomonas paucimobilis]
Names used: LigM [Sphingomonas paucimobilis]

Harada, A.; Kamimura, N.; Takeuchi, K.; Yu, H.Y.; Masai, E.; Senda, T. The crystal structure of a new O-demethylase from Sphingobium sp. strain SYK-6 (2017), FEBS J., 284, 1855-1867.
Organisms: Sphingobium sp.
Protein: ligM (G2IQS7)
Substrates and products: vanillate + tetrahydrofolate -> protocatechuate + 5-methyltetrahydrofolate
KM: 0.078 mM for vanillate (wild-type, pH 8.0, 30°C)
kcat: 0.385 s-1 for vanillate (wild-type, pH 8.0, 30°C)
Variants: H60A (loss of catalytic activity, mutant is able to bind both substrates); Y247F (loss of catalytic activity, mutant is able to bind both substrates); Y31A (loss of catalytic activity)
Subunits: dimer (2 * 52300, calculated)
Molecular weight: 52300 Da; 104000 Da (gel filtration)
pH range: 7.5
Crystal structure: structure of apo form and in complex with substrates and tetrahydrofolate. Residues His60 and Tyr247 are essential to the catalytic activity of LigM. Their interactions with the oxygen atom in the methoxy group of vanillate seem to facilitate a methyl moiety transfer to tetrahydrofolate

Masai, E.; Sasaki, M.; Minakawa, Y.; Abe, T.; Sonoki, T.; Miyauchi, K.; Katayama, Y.; Fukuda, M. A novel tetrahydrofolate-dependent O-demethylase gene is essential for growth of Sphingomonas paucimobilis SYK-6 with syringate (2004), J. Bacteriol., 186, 2757-2765.
Organisms: Sphingomonas paucimobilis, Sphingomonas paucimobilis SYK-6
Protein: desA (Q7WST1) [Sphingomonas paucimobilis, Sphingomonas paucimobilis SYK-6]
Natural substrates and products: syringate + tetrahydrofolate -> 3-O-methylgallate + 5-methyltetrahydrofolate [Sphingomonas paucimobilis, Sphingomonas paucimobilis SYK-6]
Substrates and products: 3-O-methylgallate + tetrahydrofolate -> gallate + 5-methyltetrahydrofolate (product: 0.4% of the activity with syringate) [Sphingomonas paucimobilis, Sphingomonas paucimobilis SYK-6]; vanillate + tetrahydrofolate -> protocatechuate + 5-methyltetrahydrofolate (product: 3% of the activity with syringate) [Sphingomonas paucimobilis, Sphingomonas paucimobilis SYK-6]
Cofactors: tetrahydrofolate [Sphingomonas paucimobilis]
Function: physiological function (disruption of DesA results in a growth defect on syringate but does not affect growth on vanillate) [Sphingomonas paucimobilis]
Subunits: x * 50721, calulated [Sphingomonas paucimobilis]
Molecular weight: 50721 Da [Sphingomonas paucimobilis]
pH optimum: 8 [Sphingomonas paucimobilis]
Cloning: expression in Escherichia coli [Sphingomonas paucimobilis]
Names used: DesA [Sphingomonas paucimobilis]; syringate O-demethylase [Sphingomonas paucimobilis]

Kohler, A.C.; Mills, M.J.L.; Adams, P.D.; Simmons, B.A.; Sale, K.L. Structure of aryl O-demethylase offers molecular insight into a catalytic tyrosine-dependent mechanism (2017), Proc. Natl. Acad. Sci. USA, 114, E3205-E3214.
Organisms: Sphingomonas paucimobilis
Protein: ligM (Q60FX1)
Substrates and products: enzyme uses an ordered sequential mechanism; vanillate + tetrahydrofolate -> protocatechuate + 5-methyltetrahydrofolate
Inhibitors (-): 5-methyltetrahydrofolate (competitive with respect to tetrahydrofolate, noncompetitive with respect to vanillate)
Ki: 0.1 mM for 5-methyltetrahydrofolate (substrate vanillate, pH 8.0, 30°C); 0.17 mM for 5-methyltetrahydrofolate (substrate tetrahydrofolate, pH 8.0, 30°C)
KM: 0.63 mM for vanillate (pH 8.0, 30°C); 0.72 mM for tetrahydrofolate (pH 8.0, 30°C)
kcat: 5.76 s-1 for vanillate (pH 8.0, 30°C)
kcat/KM: 8 mM-1 s-1 for tetrahydrofolate (pH 8.0, 30°C); 9.14 mM-1 s-1 for vanillate (pH 8.0, 30°C)
Variants: H60A (97-99% loss of activity); M61A (97-99% loss of activity); R122A (97-99% loss of activity); R122A/R147A (complete loss of activity); Y247F (almost complete loss of activity, no discernible effect on overall protein fold or solution behavior); Y29A (97-99% loss of activity); Y31A (97-99% loss of activity)
pH optimum: 8
pH range: 6-8
Temperature optimum: 30 °C
Temperature range: 10-40 °C
Thermal stability: 50 °C (inactive above)
Crystal structure: to 1.81 A resolution, structure reveals a unique demethylase fold and a canonical folate-binding domain
Names used: LigM